# The Uncharacterized Protein from Uncultivated Bacteria-10 (UPUB10) Family (TC 9.B.272)

Transporter Classification Database family. Class 9: Incompletely Characterized Transport Systems; subclass 9.B: Putative transport proteins.

The Uncharacterized Protein from Uncultivated Bacteria-10 (UPUB10) Family

This family includes small protein of about 170 to 210 aas, usually with 5 TMSs. They are found exclusively in uncultured bacteria. However, with an iteration with NCBI Psi-Blast, the dominant proteins that come up are amino acid transport membrane proteins of the ABC superfamily with TC# 3.A.1.3. These integral membrae ABC proteins show variable numbers of TMSs, but many have 5 TMSs.